Caption: Two-gear dimeric model of Na+,K+-ATPase function. The upper cycle () represents the pathway followed at low concentrations of ATP, when only one of the ATP binding sites of an α-subunit is occupied. The lower cycle () represents the pathway followed at high concentrations of ATP, when both of the ATP binding sites of the (αβ)2 dimer are occupied. The arrows indicate the physiological direction of cycling by the enzyme.
Paper: Two Gears of Pumping by the Sodium Pump. Ronald J. Clarke, et al. Biophys J. 2007 Dec 15;93(12):4187-4196. PMC2098724, F5
Pathway figure: Two-gear dimeric model of Na+,K+-ATPase function
